# FLNA-MTNR1B complex

Organism: Homo sapiens
Source: CORUM
Cell line: HEK 293 cells
Purification: tandem affinity purification
Reference: PMID 17215244

Subunits (2):
- FLNA (filamin A): Filamin-A
- MTNR1B (melatonin receptor 1B): Melatonin receptor type 1B

Functions: G protein-coupled receptor signaling pathway
